Receptor: ACVR1B+ACVR2A
Organism: Homo sapiens

Ligands in cell-cell communication lists:
1. INHBA+INHBB: listed by CellChatDB (via LIANA), CellChatDB v2, CellPhoneDB (via LIANA), CellPhoneDB v5, ICELLNET (via LIANA), ICELLNET v2, LIANA consensus, OmniPath ligrecextra; ACTIVIN signalling; secreted signaling; Signaling by Inhibin/Activin; ligand-receptor; Cytokine: TGF; PMID 2457849, 22991378, 22710174, 8622651, 8721982
2. GDF11 (Growth/differentiation factor 11): listed by CellPhoneDB (via LIANA), CellPhoneDB v5, ICELLNET (via LIANA), ICELLNET v2, LIANA consensus, OmniPath ligrecextra; Signaling by Growth differentiation factor; ligand-receptor; Cytokine: TGF; PMID 22710174, 27481709
3. INHBA (Inhibin beta A chain): listed by CellChatDB (via LIANA), CellChatDB v2, CellPhoneDB (via LIANA), ICELLNET (via LIANA), ICELLNET v2, OmniPath ligrecextra; ACTIVIN signalling; secreted signaling; KEGG: hsa04350; Cytokine: TGF; stimulation; PMID 8622651, 8721982
4. INHBB (Inhibin beta B chain): listed by CellChatDB (via LIANA), CellChatDB v2, CellPhoneDB (via LIANA), ICELLNET (via LIANA), ICELLNET v2, OmniPath ligrecextra; ACTIVIN signalling; secreted signaling; KEGG: hsa04352; Cytokine: TGF; PMID 8622651, 8721982
5. MSTN (Growth/differentiation factor 8): listed by CellChatDB (via LIANA), CellChatDB v2, CellPhoneDB (via LIANA), Cellinker (via LIANA), LIANA consensus, OmniPath ligrecextra; MSTN signalling; secreted signaling; KEGG: hsa04060; PMID 27733450
6. GDF10 (Growth/differentiation factor 10): listed by CellChatDB (via LIANA), CellChatDB v2, Cellinker (via LIANA), LIANA consensus, OmniPath ligrecextra; GDF signalling; secreted signaling; KEGG: hsa04350; PMID 27252362
7. INHBC (Inhibin beta C chain): listed by CellChatDB (via LIANA), CellChatDB v2, LIANA consensus, OmniPath ligrecextra; ACTIVIN signalling; secreted signaling; KEGG: hsa04356
8. INHBE (Inhibin beta E chain): listed by CellChatDB (via LIANA), CellChatDB v2, LIANA consensus, OmniPath ligrecextra; ACTIVIN signalling; secreted signaling; KEGG: hsa04360
9. GDF1 (Embryonic growth/differentiation factor 1): listed by ICELLNET (via LIANA), ICELLNET v2, LIANA consensus; Cytokine: TGF; PMID 22710174, 27481709
10. GDF3 (Growth/differentiation factor 3): listed by ICELLNET (via LIANA), ICELLNET v2, LIANA consensus; Cytokine: TGF; PMID 22710174, 27481709
11. NODAL (Nodal homolog): listed by ICELLNET (via LIANA), ICELLNET v2, LIANA consensus; Cytokine: TGF; PMID 17878607
12. BMP3 (Bone morphogenetic protein 3): listed by CellPhoneDB (via LIANA), LIANA consensus
13. INHA (Inhibin alpha chain): listed by CellPhoneDB v5, OmniPath ligrecextra; Signaling by Inhibin/Activin; ligand-receptor; PMID 22710174, 22991378
14. BAMBI (BMP and activin membrane-bound inhibitor homolog): listed by OmniPath ligrecextra; inhibition
15. INHA+INHBA: listed by OmniPath ligrecextra
16. INHA+INHBB: listed by OmniPath ligrecextra
17. INHBA+INHA: listed by CellPhoneDB v5; Signaling by Inhibin/Activin; ligand-receptor; PMID 22710174, 22991378
18. INHBB+INHA: listed by CellPhoneDB v5; Signaling by Inhibin/Activin; ligand-receptor; PMID 22710174, 22991378